RBKS (Homo sapiens): relations recorded in Recon X
Pathway Commons derived these pairs by rule from the database's reactions. Any PMIDs belong to those reactions, and may not test the pair.

RBKS catalyses a step that follows the step catalysed by ALDH1A3 [PMID 15234337]; ALDH3A1 [PMID 15234337]; ALDH3B1 [PMID 15234337]; ALDH3B2 [PMID 15234337].
RBKS catalyses a step that precedes the step catalysed by CYP51A1 [PMID 7419607, 15234337, 16756494]; GFUS [PMID 7419607, 15234337, 16756494]; MTHFS [PMID 3023765, 9693094]; PGM1; PRPS1 [PMID 4328836, 17585908, 18560757]; PRPS2 [PMID 4328836, 17585908, 18560757]; RPE [PMID 4382012, 13575411, 15234337]; RPIA [PMID 14988808, 15234337, 17585908, 18560757]; ST20 [PMID 3023765, 9693094]; TKT; TKTL2.
RBKS controls consumption of 2-deoxy-D-ribose [PMID 9693094]; D-ribose; D-ribulose [PMID 15234337].
RBKS controls production of 2-deoxy-D-ribose 5-phosphate(2-) [PMID 9693094]; alpha-D-ribofuranose 5-phosphate [PMID 15234337].